MNXR96257: Glucuronidated compound transport

Reaction: (4E,15E)-bilirubin IXalpha C8-beta-D-glucuronoside (MNXM1103949) [side 1] = (4E,15E)-bilirubin IXalpha C8-beta-D-glucuronoside (MNXM1103949) [side 2]
Mass and charge balanced. Transport between compartments.
Compounds:
- (4E,15E)-bilirubin IXalpha C8-beta-D-glucuronoside (MNXM1103949; chebi:57767), C39H42N4O12, charge -2, SMILES C=CC1=C(C)/C(=C\C2=C(C)C(CCC(=O)[O-])=C(CC3=C(CCC(=O)O[C@@H]4O[C@H](C(=O)[O-])[C@@H](O)[C@H](O)[C@H]4O)C(C)=C(/C=C4/NC(=O)C(C)=C4C=C)N3)N2)NC1=O

The same reaction in each source database:
- BiGG BILGLCURtr (Glucuronidated compound transport): Bilirubin monoglucuronide [endoplasmic reticulum] = Bilirubin monoglucuronide [cytosol]
- BiGG EX_bilglcur_e (Bilirubin monoglucuronide exchange): Bilirubin monoglucuronide [model boundary] = Bilirubin monoglucuronide [extracellular]
- BiGG r2353 (Organic anion transporter 5 Utilized transport): Bilirubin monoglucuronide [cytosol] = Bilirubin monoglucuronide [extracellular]
- Rhea 72791: (4E,15E)-bilirubin IXalpha C8-beta-D-glucuronoside(out) = (4E,15E)-bilirubin IXalpha C8-beta-D-glucuronoside(in)
